Cholesteryl linoleate (cpd11132) in ModelSEED biochemistry

formula C45H76O2, charge 0, mass 648.0; SMILES CCCCC/C=C\C/C=C\CCCCCCCC(=O)O[C@H]1CC[C@@]2(C)C(=CC[C@H]3[C@@H]4CC[C@H]([C@H](C)CCCC(C)C)[C@@]4(C)CC[C@@H]32)C1; InChIKey NAACPBBQTFFYQB-LJAITQKLSA-N

Synonyms: (3beta)-cholest-5-en-3-ol, (9Z,12Z)-9,12-octadecadienoate; (3beta)-cholest-5-en-3-ol, (Z,Z)-9,12-octadecadienoate; (3beta)-cholest-5-en-3-yl (9Z,12Z)-octadeca-9,12-dienoate; (Z,Z)-(3beta)-Cholest-5-en-3-ol 9,12-octadecadienoate; (Z,Z)-(3beta)-cholest-5-en-3-ol 9,12-octadecadienoate; 18:2 Cholesteryl ester; cholest-5-en-3beta-yl (Z,Z)-octadeca-9,12-dienoate; cholesteryl (9Z,12Z)-octadecadienoate

KEGG C15441; MetaCyc CPD-21815; ChEBI 41509

Formed in:
- Cholesterol + Linoleoyl-CoA <=> CoA + Cholesteryl linoleate (rxn51606)
- Cholesteryl linoleate [inside] <=> Cholesteryl linoleate [outside] (rxn51714)
- Cholesterol + 1-16:0-2-18:2-phosphatidylcholine <=> 1-Palmitoylglycerophosphocholine + Cholesteryl linoleate (rxn53507)